Curated chemical-gene interactions, Comparative Toxicogenomics Database
Organism: Oryctolagus cuniculus

Effects on cell and tissue processes:
- the compound analog results in decreased cell population proliferation, in Conjunctiva, Fibroblasts (PMID 9867334)

Compound: Acitretin (MeSH D017255)
